Curated chemical-gene interactions, Comparative Toxicogenomics Database
Organism: Homo sapiens

Interactions in context:
- PNLIP protein results in increased metabolism of the compound (PMID 9822688)

Compound: 1,2-didecanoylglycerol (MeSH C044297)
